Organism: Bos taurus
Type: enzyme
EC: 2.7.3.2
General function: Involved in ATP binding
Specific function: Reversibly catalyzes the transfer of phosphate between ATP and various phosphogens (e.g. creatine phosphate). Creatine kinase isoenzymes play a central role in energy transduction in tissues with large, fluctuating energy demands, such as skeletal muscle, heart, brain and spermatozoa (By similarity).

Associated metabolites:
Creatine; ADP; Phosphocreatine

Protein: Creatine kinase U-type, mitochondrial (gene CKMT1, UniProt Q9TTK8, BMDBP00257)